Reaction: NADH + 2 H(+) + heptanoate = heptanal + NAD(+) + H2O
Mass and charge balanced.

The same reaction in each source database:
- BiGG: 2 H+ + Nicotinamide adenine dinucleotide - reduced + Heptanoate C7H13O2 = H2O H2O + Nicotinamide adenine dinucleotide + Heptanal C7H14O
- Rhea: heptanal + NAD(+) + H2O = heptanoate + NADH + 2 H(+)
- SABIO-RK: NAD+ + H2O + Heptanal = NADH + H+ + Heptanoate
- ModelSEED: H2O + NAD + Heptanal = NADH + 2 H+ + HPA

Names: Aldehyde dehydrogenase heptanal NAD; aldehyde dehydrogenase [NAD(P)+]; ALDEHYDE-DEHYDROGENASE-NADORNOP+-RXN.c.metaexp.CPD-7619_CPD-7620_NAD_NADH; ALDH; aldehyde dehydrogenase (heptanal, NAD); aldehyde:NAD(P)+ oxidoreductase; aldehyde dehydrogenase (NAD(+)); aldehyde dehydrogenase [NAD(P)(+)]
EC numbers: 1.2.1.3 (aldehyde dehydrogenase (NAD(+))); 1.2.1.5 (aldehyde dehydrogenase [NAD(P)(+)])
Source identifiers: BiGG ALDD7, Rhea 44108, SABIO-RK 6917, ModelSEED rxn09974
MetaNetX MNXR95759
